Organism: Homo sapiens
Type: enzyme
EC: 2.5.1.58, 2.5.1.59
General function: Involved in protein prenyltransferase activity
Specific function: Catalyzes the transfer of a farnesyl or geranyl-geranyl moiety from farnesyl or geranyl-geranyl pyrophosphate to a cysteine at the fourth position from the C-terminus of several proteins having the C-terminal sequence Cys-aliphatic-aliphatic-X. The alpha subunit is thought to participate in a stable complex with the substrate. The beta subunit binds the peptide substrate. Through RAC1 prenylation and activation may positively regulate neuromuscular junction development downstream of MUSK (By similarity).
Domains: PPTA (PF01239)

## Reactions
Farnesyl pyrophosphate +protein-cysteine = S-farnesyl protein+ Pyrophosphate + protein-cysteine = S-farnesyl protein (experimental data)
Geranylgeranyl-PP+protein-cysteine = S-geranylgeranyl-protein + Pyrophosphate (experimental data)
Farnesyl pyrophosphate + Protein-cysteine = S-Farnesyl protein + Pyrophosphate (experimental data; R09844)

## Pathways
Terpenoid backbone biosynthesis (map00900)

## Associated metabolites
Farnesyl pyrophosphate; Pyrophosphate; Geranylgeranyl-PP

## Gene Ontology
Biological process: protein geranylgeranylation; protein farnesylation; positive regulation of tubulin deacetylation; positive regulation of deacetylase activity; transforming growth factor beta receptor signaling pathway; cellular component disassembly involved in execution phase of apoptosis
Cellular component: microtubule associated complex; cytosol
Function: protein prenyltransferase activity; prenyltransferase activity; transferase activity, transferring alkyl or aryl (other than methyl) groups; transferase activity; catalytic activity
Molecular function: protein farnesyltransferase activity; CAAX-protein geranylgeranyltransferase activity; protein geranylgeranyltransferase activity; microtubule binding; alpha-tubulin binding
Process: metabolic process; macromolecule metabolic process; macromolecule modification; protein modification process; protein amino acid prenylation; protein prenylation; protein amino acid lipidation

## References
PMID 14702039, PMID 15489334, PMID 18669648, PMID 19413330, PMID 17974005, PMID 16421571, PMID 8276393, PMID 8419339, PMID 8494894, PMID 11687658, PMID 12036349, PMID 12825937

Protein: Protein farnesyltransferase/geranylgeranyltransferase type-1 subunit alpha (gene FNTA, UniProt P49354, HMDBP01824, locus 8p11); also called CAAX farnesyltransferase subunit alpha, FTase-alpha, GGTase-I-alpha, Ras proteins prenyltransferase subunit alpha, Type I protein geranyl-geranyltransferase subunit alpha